trichosetin (cpd38160) in ModelSEED biochemistry

formula C21H28NO4, charge -1; SMILES C/C=C/[C@@H]1C=C[C@@H]2C[C@H](C)CC[C@H]2[C@]1(C)/C([O-])=C1/C(=O)N[C@@H](CO)C1=O; InChIKey TYCWBBBQIATAJE-GEZPOGBYSA-M

ChEBI 142061

Formed in:
- (5S)-3-[(2E,6R,8E,10E,12E)-2,6-dimethyltetradeca-2,8,10,12-tetraenoyl]-5-(hydroxymethyl)pyrrolidine-2,4-dione => H+ + trichosetin (rxn56290)
Consumed in:
- S-Adenosyl-L-methionine + trichosetin <=> S-Adenosyl-homocysteine + H+ + equisetin (rxn54331)